CASP4 (Homo sapiens): relations recorded in Comparative Toxicogenomics Database
This database curates links between chemicals and genes. Its gene-to-gene pairs are inferred by rule, often only because both genes are linked to the same chemical, so the cited papers may not show a direct effect.

CASP4 has its expression controlled by NDRG1 [PMID 24532803]; PSME4 [PMID 32368861]; TGFB1 [PMID 30165855]; TNF [PMID 30096344].
CASP4 has its state changed by ABCC1 [PMID 12018890, 22922937, 23052202, 25258189, 26598702]; ABCC10 [PMID 19841739, 31993881]; AQP9 [PMID 15336539, 16968895, 19100828, 22922937, 23563754, 25258189 and 2 more]; BCL2 [PMID 30576621]; CSF3 [PMID 22922937, 22940758, 25258189, 26598702]; CYP2D6 [PMID 21402134, 24053669]; CYP2E1 [PMID 15051535, 24053669]; CYP3A4 [PMID 21402134, 24053669]; CYP3A5 [PMID 21402134, 24053669]; MAP4K4 [PMID 24865413]; MPO [PMID 1666626, 24053669]; SERPINA1; SLC2A1 [PMID 17064664, 22922937, 25258189, 26598702].
CASP4 is affected by 17beta-estradiol [PMID 22574217, 23373633, 24481588, 30165855]; 2,2',4,4'-Tetrabromodiphenyl ether [PMID 27589474]; 2,3,7,8-tetrachlorodibenzodioxine [PMID 11007951, 12167310, 33387578]; 2,4,6-tribromophenol [PMID 31675489]; 2-tert-butylhydroquinone [PMID 25341683]; 3,3',5,5'-tetrabromobisphenol A [PMID 31675489]; 3-methyladenine [PMID 20371669]; 4,4'-sulfonyldiphenol [PMID 33312107]; 5-fluorouracil [PMID 15352031]; ATP [PMID 24149798]; Arsenic [PMID 11134558]; Arsenic Trioxide [PMID 11940349, 19730151, 20138156, 22922937, 24345465, 25258189 and 1 more]; BAPTA [PMID 28181380]; Copper [PMID 20971185]; Diallyl sulfide [PMID 17647244]; Gold [PMID 26551149]; Lactic Acid [PMID 30851411]; N-acetyl-L-cysteine [PMID 22922937, 25341683]; N-methyl-N'-nitro-N-nitrosoguanidine [PMID 12634122]; Resveratrol [PMID 20717957, 24149798, 24264887]; Riluzole [PMID 19528481]; Rosiglitazone [PMID 17639046]; S-butyl-DL-homocysteine (S,R)-sulfoximine [PMID 25341683]; Silver [PMID 22342292, 26014281]; aflatoxin B1 [PMID 27153756].
CASP4 is affected by anthra[1,9-cd]pyrazol-6(2H)-one [PMID 16357177]; anthraquinone [PMID 19686834]; bafilomycin A1 [PMID 20371669]; benzo[a]pyrene [PMID 21632981, 22228805, 27901495]; bisphenol A [PMID 25181051, 31601247, 31675489, 32145629, 33312107]; bisphenol F [PMID 33312107]; bortezomib [PMID 16357177, 18641367]; calcitriol [PMID 16002434]; cannabidiol [PMID 27932991]; cantharidin [PMID 27113412]; capsaicin [PMID 19139269, 19699254, 20371669]; casticin [PMID 27862857]; chalcones [PMID 30576621]; cisplatin [PMID 16357177, 19280190]; cocaine [PMID 12629581]; copper(II) sulfate [PMID 19549813]; curcumin [PMID 16101141]; cycloheximide [PMID 11007951]; cyclosporin A [PMID 20106945, 25562108]; diallyl disulfide [PMID 17647244]; dicrotophos [PMID 28302478]; dihydrocapsaicin [PMID 19139269]; dioxygen [PMID 22535156]; disodium selenite [PMID 28161410]; ethyl methanesulfonate [PMID 23649840].
CASP4 is affected by fisetin [PMID 28181380]; flavonols [PMID 28235426]; folic acid [PMID 16361273]; fullerene [PMID 22342292]; fulvestrant [PMID 12154049]; gold molecular entity [PMID 30096344]; hydrogen peroxide [PMID 20044591]; hydroquinone [PMID 24053669]; irinotecan [PMID 15956246]; lipopolysaccharide [PMID 24149798]; lithium chloride [PMID 23527032]; malathion [PMID 32069766]; menadione [PMID 19819344]; metformin [PMID 29309887]; methylisothiazolinone [PMID 31629900]; metyrapone [PMID 19819344]; nickel atom [PMID 25583101]; nickel subsulfide [PMID 12760830]; oligomycin [PMID 32368861]; ouabain [PMID 31436044]; paclitaxel [PMID 18058816, 29309887, 31993881]; paracetamol [PMID 21420995, 22230336, 29067470]; platycodin D [PMID 22784044]; potassium chromate [PMID 22714537]; propylparaben [PMID 24481588].
CASP4 is affected by pterostilbene [PMID 25341683]; pyrethrins [PMID 35321623]; quercetin [PMID 19017364, 30152185]; raloxifene hydrochloride [PMID 12154049]; rotenone [PMID 19013527, 32368861]; sanguinarine [PMID 24345465]; sarin [PMID 19522546]; sertraline [PMID 24865413]; silicon dioxide [PMID 25895662]; silver molecular entity [PMID 30096344]; succimer [PMID 26378955]; sulforaphane [PMID 22922937]; temozolomide [PMID 31758290]; testosterone [PMID 33359661]; tetrachloro-1,4-benzoquinone [PMID 30378427]; thapsigargin [PMID 17559149, 25341683]; tunicamycin [PMID 26551149]; usnic acid [PMID 25870318]; valproic acid [PMID 29154799]; vorinostat [PMID 18641367, 19280190]; zoledronic acid [PMID 35587103].